KEEPING AN EYE ON RETINOBLASTOMA CONTROL OF HUMAN EMBRYONIC STEM CELLS
KEEPING AN EYE ON RETINOBLASTOMA CONTROL OF HUMAN EMBRYONIC STEM CELLS. Jamie F. Conklin, et al. J Cell Biochem. ;108(5):1023-1030. PMC2945208, Figure 1

Members of the RB pathway that are expressed in hESCs are shown. CKIs (INK4 family and Cip/Kip family) are expressed at low or undetectable levels. In contrast to mESCs where RB family members (RBf) are thought to be always hyperphosphorylated (P represents a phosphorylated residue), RB is found in a hypophosphorylated state in G1 in hESCs and becomes hyperphosphorylated for the rest of the cell cycle. Increased size of the Cyclin/CDK complexes reflects an increase of Cyclin E and Cyclin A protein levels and activity near the G1/S transition.

Possible Homo sapiens genes, matched automatically to the figure's text: CDC25A, CDK6, CDK2
